A KEGG organism pathway
Organism: Homo sapiens (human) (Eukaryotes > Animals > Mammals > Primates)

## Interactions and regulation
Key: -> activation, -| inhibition, => induced expression, =| repressed expression, --- binding, -+- dissociation, ..> indirect effect, -/- lost interaction, ... state change.
Hyaluronate -> SIGLEC9
SIGLEC9 -| the complex of CYBB + CYBA + NCF1 + NCF2 + RAC1/RAC2 + NCF4 (indirect effect)
the complex of CYBB + CYBA + NCF1 + NCF2 + RAC1/RAC2 + NCF4 -> Hydrogen peroxide/Superoxide
Hydrogen peroxide/Superoxide -> ELANE (indirect effect)
ELANE ... ELANE
FCGR3A/FCGR3B -> SYK
SYK -> MAP3K7
MAP3K7 -> MAP2K1/MAP2K2 (phosphorylation)
MAP2K1/MAP2K2 -> MAPK1/MAPK3 (phosphorylation)
MAPK1/MAPK3 -> the complex of CYBB + CYBA + NCF1 + NCF2 + RAC1/RAC2 + NCF4 (indirect effect)
RAF1 -> MAP2K1/MAP2K2 (phosphorylation)
TLR7/TLR8 -> the complex of CYBB + CYBA + NCF1 + NCF2 + RAC1/RAC2 + NCF4 (indirect effect)
12-O-Tetradecanoylphorbol 13-acetate -> PRKCA/PRKCB/PRKCG (indirect effect)
PRKCA/PRKCB/PRKCG -> ATG7
PRKCA/PRKCB/PRKCG -> the complex of CYBB + CYBA + NCF1 + NCF2 + RAC1/RAC2 + NCF4 (indirect effect)
IGH --- FCGR1A; FCGR2A
FCGR2A --- SYK
SYK -> PLCB1 group (PLCB1, PLCB2, PLCB3, PLCB4, PLCG1, PLCG2); PIK3CA group (PIK3CA, PIK3CB, PIK3CD, PIK3R1, PIK3R2, PIK3R3)
SYK -> MAPK1/MAPK3 (indirect effect)
PLCB1 group -> Diacylglycerol; D-myo-Inositol 1,4,5-trisphosphate
Diacylglycerol -> PRKCA/PRKCB/PRKCG
D-myo-Inositol 1,4,5-trisphosphate -> Calcium cation (indirect effect)
Calcium cation -> PADI4 (indirect effect)
PADI4 ... PADI4
PIK3CA group -> Phosphatidylinositol-3,4,5-trisphosphate
Phosphatidylinositol-3,4,5-trisphosphate -> AKT3/AKT1/AKT2; NFKB1/RELA
AKT3/AKT1/AKT2 -> MTOR (indirect effect)
MTOR -> ATG7 (indirect effect)
SRC -> FCGR1A; FCGR2A; ITGAM/ITGB2; ITGAL/ITGB2; CLEC7A; ITGAM; CR1/CR1L; C5AR1
CLEC7A --- SYK
ITGAL/ITGB2 --- SYK
ITGAM/ITGB2 --- SYK
C5AR1 --- SYK
C5AR1 -> Calcium cation (indirect effect)
CR1/CR1L --- SYK
CR1/CR1L -> Calcium cation (indirect effect)
ITGAM --- SYK
ITGAM -> Calcium cation (indirect effect)
PPIF group (PPIF, SLC25A4, SLC25A5, SLC25A6, VDAC1, VDAC2, VDAC3, SLC25A31) -> Hydrogen peroxide/Superoxide (indirect effect)
MPO ... MPO
beta-D-Glucan -> ITGAM/ITGB2; ITGAL/ITGB2
beta-D-Glucan -> CLEC7A
Mannan -> ITGAM/ITGB2; ITGAL/ITGB2
Formylmethionyl-leucyl-phenylalanine methyl ester -> FPR1/FPR2/FPR3
FPR1/FPR2/FPR3 -> PLCB1 group; PIK3CA group (indirect effect)
C3 -> ITGAM
C3 -> CR1/CR1L
C5 -> C5AR1
Lipopolysaccharide -> TLR2; TLR4
TLR4 -> MAPK14 group (MAPK14, MAPK11, MAPK13, MAPK12) (indirect effect)
TLR2 -> MAPK1/MAPK3 (indirect effect)
the complex of ITGA2B + ITGB3 --- FGA/FGB/FGG
FGA/FGB/FGG --- ITGAM/ITGB2
HMGB1 -> TLR2; TLR4
VWF --- ITGAM/ITGB2
CASP4 -> GSDMD
SELP -> SELPLG
HMGB1 -> AGER
CASP1 -> GSDMD

## Genes
AKT3 (10000): AKT serine/threonine kinase 3 [K04456; EC 2.7.11.1]
HDAC6 (10013): histone deacetylase 6 [K11407; EC 3.5.1.98]
HDAC5 (10014): histone deacetylase 5 [K11406; EC 3.5.1.98]
PPIF (10105): peptidylprolyl isomerase F [K09565; EC 5.2.1.8]
IGH (102723407): immunoglobulin heavy variable 4-38-2-like [K06856]
102724334: histone H2B type F-S-like [K11252]
ATG7 (10533): autophagy related 7 [K08337]
P3R3URF-PIK3R3 (110117499): P3R3URF-PIK3R3 readthrough [K02649]
H2BK1 (114483833): H2B.K variant histone 1 [K11252]
H2AL3 (115482686): H2A.L variant histone 3 [K11251]
CLCN3 (1182): chloride voltage-gated channel 3 [K05012]
CLCN4 (1183): chloride voltage-gated channel 4 [K05012]
CLCN5 (1184): chloride voltage-gated channel 5 [K05012]
H4C16 (121504): H4 histone 16 [K11254]
H3C14 (126961): H3 clustered histone 14 [K11253]
H2BC26 (128312): H2B clustered histone 26 [K11252]
CR1 (1378): complement C3b/C4b receptor 1 (Knops blood group) [K04011]
CR1L (1379): complement C3b/C4b receptor 1 like [K04011]
MAPK14 (1432): mitogen-activated protein kinase 14 [K04441; EC 2.7.11.24]
CTSG (1511): cathepsin G [K01319; EC 3.4.21.20]
CYBA (1535): cytochrome b-245 alpha chain [K08009]
CYBB (1536): cytochrome b-245 beta chain [K21421; EC 1.-.-.-]
H2BW1 (158983): H2B.W histone 1 [K11252]
AGER (177): advanced glycosylation end-product specific receptor [K19722]
ELANE (1991): elastase, neutrophil expressed [K01327; EC 3.4.21.37]
AKT1 (207): AKT serine/threonine kinase 1 [K04456; EC 2.7.11.1]
AKT2 (208): AKT serine/threonine kinase 2 [K04456; EC 2.7.11.1]
FCGR1A (2209): Fc gamma receptor Ia [K06498]
FCGR2A (2212): Fc gamma receptor IIa [K06472]
FCGR3A (2214): Fc gamma receptor IIIa [K06463]
FCGR3B (2215): Fc gamma receptor IIIb [K06463]
H2AC1 (221613): H2A clustered histone 1 [K11251]
FGA (2243): fibrinogen alpha chain [K03903]
FGB (2244): fibrinogen beta chain [K03904]
FGG (2266): fibrinogen gamma chain [K03905]
PLCB1 (23236): phospholipase C beta 1 [K05858; EC 3.1.4.11]
PADI4 (23569): peptidyl arginine deiminase 4 [K24669; EC 3.5.3.15]
FPR1 (2357): formyl peptide receptor 1 [K04172]
FPR2 (2358): formyl peptide receptor 2 [K04173]
FPR3 (2359): formyl peptide receptor 3 [K04173]
MTOR (2475): mechanistic target of rapamycin kinase [K07203; EC 2.7.11.1]
H2BC1 (255626): H2B clustered histone 1 [K11252]
SIGLEC9 (27180): sialic acid binding Ig like lectin 9 [K06740]
GP1BA (2811): glycoprotein Ib platelet subunit alpha [K06261]
H2BW2 (286436): H2B.W histone 2 [K11252]
SLC25A4 (291): solute carrier family 25 member 4 [K05863]
SLC25A5 (292): solute carrier family 25 member 5 [K05863]
SLC25A6 (293): solute carrier family 25 member 6 [K05863]
H2AC8 (3012): H2A clustered histone 8 [K11251]
H2AC7 (3013): H2A clustered histone 7 [K11251]
H2AX (3014): H2A.X variant histone [K11251]
H2AZ1 (3015): H2A.Z variant histone 1 [K11251]
H2BC5 (3017): H2B clustered histone 5 [K11252]
H2BC3 (3018): H2B clustered histone 3 [K11252]
H3-3A (3020): H3.3 histone A [K11253]
H3-3B (3021): H3.3 histone B [K11253]
HDAC1 (3065): histone deacetylase 1 [K06067; EC 3.5.1.98]
HDAC2 (3066): histone deacetylase 2 [K06067; EC 3.5.1.98]
HMGB1 (3146): high mobility group box 1 [K10802]
H2AC21 (317772): H2A clustered histone 21 [K11251]
H3C15 (333932): H3 clustered histone 15 [K11253]
H3Y2 (340096): H3.Y histone 2 [K11253]
AQP9 (366): aquaporin 9 [K09877]
ITGA2B (3674): integrin subunit alpha 2b [K06476]
ITGAL (3683): integrin subunit alpha L [K05718]
ITGAM (3684): integrin subunit alpha M [K06461]
ITGB2 (3689): integrin subunit beta 2 [K06464]
ITGB3 (3690): integrin subunit beta 3 [K06493]
H3Y1 (391769): H3.Y histone 1 [K11253]
MPO (4353): myeloperoxidase [K10789; EC 1.11.2.2]
H3-5 (440093): H3.5 histone [K11253]
H3-7 (440686): H3.7 histone (putative) [K11253]
H2BC18 (440689): H2B clustered histone 18 [K11252]
NCF2 (4688): neutrophil cytosolic factor 2 [K08010]
NCF4 (4689): neutrophil cytosolic factor 4 [K08012]
H2AB2 (474381): H2A.B variant histone 2 [K11251]
H2AB1 (474382): H2A.B variant histone 1 [K11251]
NFKB1 (4790): nuclear factor kappa B subunit 1 [K02580]
TLR7 (51284): toll like receptor 7 [K05404]
TLR8 (51311): toll like receptor 8 [K10170]
HDAC7 (51564): histone deacetylase 7 [K11408; EC 3.5.1.98]
PIK3CA (5290): phosphatidylinositol-4,5-bisphosphate 3-kinase catalytic subunit alpha [K00922; EC 2.7.1.153]
PIK3CB (5291): phosphatidylinositol-4,5-bisphosphate 3-kinase catalytic subunit beta [K00922; EC 2.7.1.153]
PIK3CD (5293): phosphatidylinositol-4,5-bisphosphate 3-kinase catalytic subunit delta [K00922; EC 2.7.1.153]
PIK3R1 (5295): phosphoinositide-3-kinase regulatory subunit 1 [K02649]
PIK3R2 (5296): phosphoinositide-3-kinase regulatory subunit 2 [K02649]
PLCB2 (5330): phospholipase C beta 2 [K05858; EC 3.1.4.11]
PLCB3 (5331): phospholipase C beta 3 [K05858; EC 3.1.4.11]
PLCB4 (5332): phospholipase C beta 4 [K05858; EC 3.1.4.11]
PLCG1 (5335): phospholipase C gamma 1 [K01116; EC 3.1.4.11]
PLCG2 (5336): phospholipase C gamma 2 [K05859; EC 3.1.4.11]
H2BC12L (54145): H2B clustered histone 12 like [K11252]
H4C15 (554313): H4 clustered histone 15 [K11254]
MACROH2A2 (55506): macroH2A.2 histone [K11251]
H2AJ (55766): H2A.J histone [K11251]
PRKCA (5578): protein kinase C alpha [K02677; EC 2.7.11.13]
PRKCB (5579): protein kinase C beta [K02677, K19662; EC 2.7.11.13, 2.7.11.13]
PRKCG (5582): protein kinase C gamma [K02677, K19663; EC 2.7.11.13, 2.7.11.13]
HDAC8 (55869): histone deacetylase 8 [K11405; EC 3.5.1.98]
MAPK1 (5594): mitogen-activated protein kinase 1 [K04371; EC 2.7.11.24]
MAPK3 (5595): mitogen-activated protein kinase 3 [K04371; EC 2.7.11.24]
MAPK11 (5600): mitogen-activated protein kinase 11 [K04441; EC 2.7.11.24]
MAPK13 (5603): mitogen-activated protein kinase 13 [K04441; EC 2.7.11.24]
MAP2K1 (5604): mitogen-activated protein kinase kinase 1 [K04368; EC 2.7.12.2]
MAP2K2 (5605): mitogen-activated protein kinase kinase 2 [K04369; EC 2.7.12.2]
AZU1 (566): azurocidin 1 [K24665]
RAC1 (5879): Rac family small GTPase 1 [K04392]
RAC2 (5880): Rac family small GTPase 2 [K07860]
RAF1 (5894): Raf-1 proto-oncogene, serine/threonine kinase [K04366; EC 2.7.11.1]
RELA (5970): RELA proto-oncogene, NF-kB subunit [K04735]
ACTB (60): actin beta [K05692]
MAPK12 (6300): mitogen-activated protein kinase 12 [K04441; EC 2.7.11.24]
SELP (6403): selectin P [K06496]
SELPLG (6404): selectin P ligand [K06544]
CLEC7A (64581): C-type lectin domain containing 7A [K10074]
NCF1 (653361): neutrophil cytosolic factor 1 [K08011]
H3C13 (653604): H3 clustered histone 13 [K11253]
SRC (6714): SRC proto-oncogene, non-receptor tyrosine kinase [K05704; EC 2.7.10.2]
SYK (6850): spleen associated tyrosine kinase [K05855; EC 2.7.10.2]
MAP3K7 (6885): mitogen-activated protein kinase kinase kinase 7 [K04427; EC 2.7.11.25]
TLR2 (7097): toll like receptor 2 [K10159]
TLR4 (7099): toll like receptor 4 [K10160]
ACTG1 (71): actin gamma 1 [K05692]
C3 (718): complement C3 [K03990]
H2AC19 (723790): H2A clustered histone 19 [K11251]
C5 (727): complement C5 [K03994]
C5AR1 (728): complement C5a receptor 1 [K04010]
VDAC1 (7416): voltage dependent anion channel 1 [K05862]
VDAC2 (7417): voltage dependent anion channel 2 [K15040]
VDAC3 (7419): voltage dependent anion channel 3 [K15041]
VWF (7450): von Willebrand factor [K03900]
GSDMD (79792): gasdermin D [K20917]
HDAC11 (79885): histone deacetylase 11 [K11418; EC 3.5.1.98]
CAMP (820): cathelicidin antimicrobial peptide [K13916]
H3-4 (8290): H3.4 histone, cluster member [K11253]
H4C9 (8294): H4 clustered histone 9 [K11254]
H2AC13 (8329): H2A clustered histone 13 [K11251]
H2AC15 (8330): H2A clustered histone 15 [K11251]
H2AC14 (8331): H2A clustered histone 14 [K11251]
H2AC16 (8332): H2A clustered histone 16 [K11251]
H2AC6 (8334): H2A clustered histone 6 [K11251]
H2AC4 (8335): H2A clustered histone 4 [K11251]
H2AC17 (8336): H2A clustered histone 17 [K11251]
H2AC18 (8337): H2A clustered histone 18 [K11251]
H2AC20 (8338): H2A clustered histone 20 [K11251]
H2BC8 (8339): H2B clustered histone 8 [K11252]
CASP1 (834): caspase 1 [K01370; EC 3.4.22.36]
H2BC13 (8340): H2B clustered histone 13 [K11252]
H2BC15 (8341): H2B clustered histone 15 [K11252]
H2BC14 (8342): H2B clustered histone 14 [K11252]
H2BC7 (8343): H2B clustered histone 7 [K11252]
H2BC6 (8344): H2B clustered histone 6 [K11252]
SLC25A31 (83447): solute carrier family 25 member 31 [K05863]
H2BC9 (8345): H2B clustered histone 9 [K11252]
H2BC10 (8346): H2B clustered histone 10 [K11252]
H2BC4 (8347): H2B clustered histone 4 [K11252]
H2BC17 (8348): H2B clustered histone 17 [K11252]
H2BC21 (8349): H2B clustered histone 21 [K11252]
H3C1 (8350): H3 clustered histone 1 [K11253]
H3C4 (8351): H3 clustered histone 4 [K11253]
H3C3 (8352): H3 clustered histone 3 [K11253]
H3C6 (8353): H3 clustered histone 6 [K11253]
H3C11 (8354): H3 clustered histone 11 [K11253]
H3C8 (8355): H3 clustered histone 8 [K11253]
H3C12 (8356): H3 clustered histone 12 [K11253]
H3C10 (8357): H3 clustered histone 10 [K11253]
H3C2 (8358): H3 clustered histone 2 [K11253]
H4C1 (8359): H4 clustered histone 1 [K11254]
H4C4 (8360): H4 clustered histone 4 [K11254]
H4C6 (8361): H4 clustered histone 6 [K11254]
H4C12 (8362): H4 clustered histone 12 [K11254]
H4C11 (8363): H4 clustered histone 11 [K11254]
H4C3 (8364): H4 clustered histone 3 [K11254]
H4C8 (8365): H4 clustered histone 8 [K11254]
H4C2 (8366): H4 clustered histone 2 [K11254]
H4C5 (8367): H4 clustered histone 5 [K11254]
H4C13 (8368): H4 clustered histone 13 [K11254]
H4C7 (8369): H4 clustered histone 7 [K11254]
CASP4 (837): caspase 4 [K04394; EC 3.4.22.57, 3.4.22.64]
H4C14 (8370): H4 clustered histone 14 [K11254]
H2AB3 (83740): H2A.B variant histone 3 [K11251]
HDAC10 (83933): histone deacetylase 10 [K18671; EC 3.5.1.98]
PIK3R3 (8503): phosphoinositide-3-kinase regulatory subunit 3 [K02649]
HAT1 (8520): histone acetyltransferase 1 [K11303; EC 2.3.1.48]
H2AC12 (85235): H2A clustered histone 12 [K11251]
H2BC12 (85236): H2B clustered histone 12 [K11252]
HDAC3 (8841): histone deacetylase 3 [K11404; EC 3.5.1.98]
H3C7 (8968): H3 clustered histone 7 [K11253]
H2AC11 (8969): H2A clustered histone 11 [K11251]
H2BC11 (8970): H2B clustered histone 11 [K11252]
H2AC25 (92815): H2A clustered histone 25 [K11251]
H2AZ2 (94239): H2A.Z variant histone 2 [K11251]
MACROH2A1 (9555): macroH2A.1 histone [K11251]
HDAC9 (9734): histone deacetylase 9 [K11409; EC 3.5.1.98]
HDAC4 (9759): histone deacetylase 4 [K11406; EC 3.5.1.98]

## Compounds on the reference map, across all species
Hydrogen peroxide; DNA; Calcium cation; Diacylglycerol; Lipopolysaccharide; Mannan; Hyaluronate; beta-D-Glucan; Superoxide; D-myo-Inositol 1,4,5-trisphosphate; 12-O-Tetradecanoylphorbol 13-acetate; Phosphatidylinositol-3,4,5-trisphosphate; Formylmethionyl-leucyl-phenylalanine methyl ester

The pathway described above: Neutrophil extracellular trap formation - Homo sapiens (human)
KEGG pathway hsa04613
Class: Organismal Systems > Immune system

Neutrophils play a central role in innate immune defense. One of the mechanisms of neutrophil action is the formation of neutrophil extracellular traps (NETs), the extracellular structures composed of chromatin coated with histones, proteases and granular and cytosolic proteins that help catch and kill microorganisms. NETs are formed by a process known as "NETosis" that can be triggered by microorganisms and endogenous stimuli, such as damage-associated molecular patterns and immune complexes, and involves activation in most cases of nicotinamide adenine dinucleotide phosphate (NADPH)-oxidase, which produces reactive oxygen species (ROS). Recent study has reported that there are two different mechanisms of NETosis, including a lytic NETosis and a vital NETosis. Lytic NETosis begins with nuclear delobulation and the disassembly of the nuclear envelope and continues with loss of cellular polarization, chromatin decondensation and plasma membrane rupture. Vital NETosis can occur independently of cell death and involves the secreted expulsion of nuclear chromatin that is accompanied by the release of granule proteins through degranulation.

## Drugs
Bropirimine (JAN/USAN/INN); Imiquimod (JAN/USP/INN); Isatoribine (USAN); Loxoribine (USAN/INN); Egaptivon pegol (USAN); Vesatolimod (USAN/INN); Crizanlizumab (USAN/INN); Redasemtide trifluoroacetate (JAN); Selgantolimod (USAN/INN); Enpatoran (USAN/INN); Zilucoplan sodium (JAN); Zilucoplan (USAN/INN); Guretolimod (USAN/INN); Ruzotolimod (USAN/INN); Bocodepsin (USAN); Bocodepsin besylate (USAN); Paridiprubart (USAN/INN); Mitiperstat (USAN/INN); Riztunitide (USAN/INN)

## Related pathways
MAPK signaling pathway; Calcium signaling pathway; Autophagy - animal; PI3K-Akt signaling pathway; Complement and coagulation cascades; Platelet activation; Toll-like receptor signaling pathway; NOD-like receptor signaling pathway; Fc gamma R-mediated phagosome formation

## References
Van Avondt K and Hartl D. Mechanisms and disease relevance of neutrophil extracellular trap formation. Eur J Clin Invest 48 Suppl 2:e12919 (2018) doi:10.1111/eci.12919
Sorvillo N et al. Extracellular DNA NET-Works With Dire Consequences for Health. Circ Res 125:470-488 (2019) doi:10.1161/CIRCRESAHA.119.314581
Papayannopoulos V. Neutrophil extracellular traps in immunity and disease. Nat Rev Immunol 18:134-147 (2018) doi:10.1038/nri.2017.105
Liu FC et al. Role of neutrophil extracellular traps following injury. Shock 41:491-8 (2014) doi:10.1097/SHK.0000000000000146
Yang H et al. New Insights into Neutrophil Extracellular Traps: Mechanisms of Formation and Role in Inflammation. Front Immunol 7:302 (2016) doi:10.3389/fimmu.2016.00302
Zawrotniak M et al. Aspartic Proteases and Major Cell Wall Components in Candida albicans Trigger the Release of Neutrophil Extracellular Traps. Front Cell Infect Microbiol 7:414 (2017) doi:10.3389/fcimb.2017.00414
Honda M and Kubes P. Neutrophils and neutrophil extracellular traps in the liver and gastrointestinal system. Nat Rev Gastroenterol Hepatol 15:206-221 (2018) doi:10.1038/nrgastro.2017.183
Hamam HJ and Palaniyar N. Post-Translational Modifications in NETosis and NETs-Mediated Diseases. Biomolecules 9:369 (2019) doi:10.3390/biom9080369
Burgener SS and Schroder K. Neutrophil Extracellular Traps in Host Defense. Cold Spring Harb Perspect Biol 12:a037028 (2020) doi:10.1101/cshperspect.a037028
Vorobjeva NV and Chernyak BV. NETosis: Molecular Mechanisms, Role in Physiology and Pathology. Biochemistry (Mosc) 85:1178-1190 (2020) doi:10.1134/S0006297920100065
Ravindran M et al. Neutrophil Extracellular Trap Formation: Physiology, Pathology, and Pharmacology. Biomolecules 9:365 (2019) doi:10.3390/biom9080365
Jorch SK and Kubes P. An emerging role for neutrophil extracellular traps in noninfectious disease. Nat Med 23:279-287 (2017) doi:10.1038/nm.4294
Goggs R et al. Neutrophil-Extracellular Traps, Cell-Free DNA, and Immunothrombosis in Companion Animals: A Review. Vet Pathol 57:6-23 (2020) doi:10.1177/0300985819861721
Kim SJ and Jenne CN. Role of platelets in neutrophil extracellular trap (NET) production and tissue injury. Semin Immunol 28:546-554 (2016) doi:10.1016/j.smim.2016.10.013
de Bont CM et al. NETosis, complement, and coagulation: a triangular relationship. Cell Mol Immunol 16:19-27 (2019) doi:10.1038/s41423-018-0024-0
Zawrotniak M et al. UVA and UVB radiation induce the formation of neutrophil extracellular traps by human polymorphonuclear cells. J Photochem Photobiol B 196:111511 (2019) doi:10.1016/j.jphotobiol.2019.111511
Remijsen Q et al. Dying for a cause: NETosis, mechanisms behind an antimicrobial cell death modality. Cell Death Differ 18:581-8 (2011) doi:10.1038/cdd.2011.1
Zawrotniak M and Rapala-Kozik M. Neutrophil extracellular traps (NETs) - formation and implications. Acta Biochim Pol 60:277-84 (2013)
Rosales C. Fcgamma Receptor Heterogeneity in Leukocyte Functional Responses. Front Immunol 8:280 (2017) doi:10.3389/fimmu.2017.00280
Vorobjeva NV and Pinegin BV. Neutrophil extracellular traps: mechanisms of formation and role in health and disease. Biochemistry (Mosc) 79:1286-96 (2014) doi:10.1134/S0006297914120025
Delgado-Rizo V et al. Neutrophil Extracellular Traps and Its Implications in Inflammation: An Overview. Front Immunol 8:81 (2017) doi:10.3389/fimmu.2017.00081
Fonseca Z et al. Entamoeba histolytica Induce Signaling via Raf/MEK/ERK for Neutrophil Extracellular Trap (NET) Formation. Front Cell Infect Microbiol 8:226 (2018) doi:10.3389/fcimb.2018.00226
Agraz-Cibrian JM et al. Understanding the molecular mechanisms of NETs and their role in antiviral innate immunity. Virus Res 228:124-133 (2017) doi:10.1016/j.virusres.2016.11.033
Schonrich G and Raftery MJ. Neutrophil Extracellular Traps Go Viral. Front Immunol 7:366 (2016) doi:10.3389/fimmu.2016.00366
Saitoh T et al. Neutrophil extracellular traps mediate a host defense response to human immunodeficiency virus-1. Cell Host Microbe 12:109-16 (2012) doi:10.1016/j.chom.2012.05.015
Kumar S et al. Neutrophil Extracellular Traps: Formation and Involvement in Disease Progression. Iran J Allergy Asthma Immunol 17:208-220 (2018)
